MNXR140210: L-galactono-1,4-lactone dehydrogenase

Reaction: L-galactono-1,4-lactone + Acceptor = a reduced two electron carrier + L-ascorbate
Not balanced or not checked.
Compounds:
- L-galactono-1,4-lactone (MNXM1105119; chebi:17464), C6H10O6, charge 0, SMILES O=C1O[C@H]([C@@H](O)CO)[C@@H](O)[C@@H]1O
- Acceptor (MNXM8975; keggC:C00028)
- a reduced two electron carrier (MNXM36; metacycM:Donor-H2), H4*, charge 0, SMILES [H][*]([H])([H])[H]
- L-ascorbate (MNXM727871; chebi:38290), C6H7O6, charge -1, SMILES O=C1O[C@H]([C@@H](O)CO)C([O-])=C1O

The same reaction in each source database:
- MetaCyc RXN-11153 (L-galactono-1,4-lactone dehydrogenase): L-galactono-1,4-lactone + an oxidized electron carrier => L-ascorbate + a reduced two electron carrier + H+
- ModelSEED rxn21440 (L-galactono-1,4-lactone dehydrogenase; RXN-11153.c): L-Galactono-1,4-lactone + Acceptor = L-Ascorbate + H+ + Donor-H2
